Organism: Mus musculus

Ligands in cell-cell communication lists:
Vegfc (Vascular endothelial growth factor C): listed by Baccin 2020, Cain 2020, CellChatDB v2, CellTalkDB, ConnectomeDB2025, Ding 2016, NicheNet v1, OmniPath ligrecextra, Skelly 2018, Yuzwa 2016; VEGF signalling; secreted signaling; KEGG: mmu04370; inferred from the human pair; stimulation; GrowthFactor; secreted ligand; curators' verdict: correct; PMID 16633338, 8617204, 12881528, 16530705, 27159393, 8700872, 12810700, 9435229, 24798152, 23878260, 11532940, 16336962
Pdgfc (Platelet-derived growth factor C): listed by Baccin 2020, Cain 2020, CellTalkDB, Ding 2016, LIANA mouse consensus, NicheNet v1, OmniPath ligrecextra, Skelly 2018; stimulation; GrowthFactor; secreted ligand; curators' verdict: incorrect; PMID 17164762
Vegfd (Vascular endothelial growth factor D): listed by CellChatDB v2, CellTalkDB, ConnectomeDB2025, Ding 2016, NicheNet v1, OmniPath ligrecextra, Yuzwa 2016; VEGF signalling; secreted signaling; KEGG: mmu04370; inferred from the human pair; stimulation; PMID 16633338, 11279005, 27159393, 21148085, 9435229, 11532940, 18593464, 16336962
Col1a1 (Collagen alpha-1(I) chain): listed by Cain 2020, LIANA mouse consensus, OmniPath ligrecextra, Skelly 2018; PMID 32196115
Col1a2 (Collagen alpha-2(I) chain): listed by Cain 2020, LIANA mouse consensus, OmniPath ligrecextra, Skelly 2018; PMID 32196115
Fn1 (Fibronectin): listed by Cain 2020, LIANA mouse consensus, OmniPath ligrecextra, Skelly 2018; stimulation; PMID 15389531
Tnf (Tumor necrosis factor): listed by LIANA mouse consensus, NicheNet v1; predicted
Csf1 (Macrophage colony-stimulating factor 1): listed by CellTalkDB; PMID 7970715, 7898938
Efnb1 (Ephrin-B1): listed by NicheNet v1; predicted
Efnb2 (Ephrin-B2): listed by NicheNet v1; predicted
Efnb3 (Ephrin-B3): listed by NicheNet v1; predicted
Itgb1 (Integrin beta-1): listed by NicheNet v1; predicted
Lgals3 (Galectin-3): listed by NicheNet v1; predicted
Liph (Lipase member H): listed by NicheNet v1; predicted
Vegfa (Vascular endothelial growth factor A, long form): listed by NicheNet v1; predicted

Receptor: Flt4
Protein name: Vascular endothelial growth factor receptor 3